MNXR170944: reaction in the MetaNetX namespace

Reaction: reduced [NADPH--hemoprotein reductase] (MNXM1090405) + (+)-cis-trans-nepetalactol (MNXM735327) + O2 (MNXM735438) = oxidized [NADPH--hemoprotein reductase] (MNXM1090406) + 7-deoxyloganetic alcohol (MNXM746645) + H2O (WATER)
Not balanced or not checked.
Compounds:
- reduced [NADPH--hemoprotein reductase] (MNXM1090405; rheaG:11964)
- (+)-cis-trans-nepetalactol (MNXM735327; chebi:26), C10H16O2, charge 0, SMILES CC1=CO[C@@H](O)[C@H]2[C@@H]1CC[C@@H]2C
- O2 (MNXM735438; chebi:15379), O2, charge 0, SMILES O=O
- oxidized [NADPH--hemoprotein reductase] (MNXM1090406; rheaG:11965)
- 7-deoxyloganetic alcohol (MNXM746645; chebi:141988), C10H16O3, charge 0, SMILES C[C@H]1CC[C@@H]2C(CO)=CO[C@@H](O)[C@@H]21
- H2O (WATER; mnx:WATER), H2O, charge 0, SMILES [H]O[H]

The same reaction in each source database:
- Rhea 57564: (+)-cis-trans-nepetalactol + reduced [NADPH--hemoprotein reductase] + O2 = 7-deoxyloganetic alcohol + oxidized [NADPH--hemoprotein reductase] + H2O + H(+)
